ICAM3 (intercellular adhesion molecule 3)
Signalling relations curated in SPIKE. Organism: Homo sapiens.

Interacts with: ITGAL (Y2H) [PMID 15728350, 17145710]; ZBTB16 (IP) [PMID 16169070]